Pathway figure: Metabolic pathway of vitamin D (based on Jenkinson 2019  and on Feldman et al
Paper: CYP27B1 Gene Polymorphism rs10877012 in Patients Diagnosed with Colorectal Cancer. Maria Latacz, et al. Nutrients. 2020 Apr;12(4):998. PMC7230796, F1
Candidate Homo sapiens genes, from OCR of the figure and alias matching: DHCR7, CYP27A1, CYP2R1, CYP3A4, CYP24A1, CYP27B1, VDR

Caption: The metabolic pathway of vitamin D (based on Jenkinson 2019 [] and on Feldman et al. 2014 [], with modifications).
